MNXR192182: styrene,FADH2:oxygen oxidoreductase

Reaction: FADH2 + 2 H(+) + styrene + O2 = FAD + (S)-styrene oxide + H2O
Mass and charge balanced.
Compounds:
- FADH2 (MNXM1105762; chebi:58307), C27H33N9O15P2, charge -2, SMILES CC1=CC2=C(C=C1C)N(C[C@H](O)[C@H](O)[C@H](O)COP(=O)([O-])OP(=O)([O-])OC[C@H]1O[C@@H](N3C=NC4=C3N=CN=C4N)[C@H](O)[C@@H]1O)C1=C(N2)C(=O)NC(=O)N1
- H(+) (MNXM1; mnx:PROTON), H, charge 1, SMILES [H+]
- styrene (MNXM732935; chebi:27452), C8H8, charge 0, SMILES C=CC1=CC=CC=C1
- O2 (MNXM735438; chebi:15379), O2, charge 0, SMILES O=O
- FAD (MNXM1364149; chebi:57692), C27H33N9O15P2, charge 0, SMILES CC1=CC2=C(C=C1C)N(C[C@H](O)[C@H](O)[C@H](O)COP(=O)(O)OP(=O)(O)OC[C@H]1O[C@@H](N3C=NC4=C3N=CN=C4N)[C@H](O)[C@@H]1O)C1=NC(=O)NC(=O)C1=N2
- (S)-styrene oxide (MNXM2034; chebi:51014), C8H8O, charge 0, SMILES C1=CC=C([C@H]2CO2)C=C1
- H2O (WATER; mnx:WATER), H2O, charge 0, SMILES [H]O[H]
EC numbers: 1.14.14.11 (styrene monooxygenase)

The same reaction in each source database:
- KEGG R05488 (styrene,FADH2:oxygen oxidoreductase): Styrene + FADH2 + Oxygen <=> (S)-2-Phenyloxirane + FAD + H2O
- MetaCyc RXN-12764: styrene + FADH2 + dioxygen => H+ + (S)-2-phenyloxirane + FAD + H2O
- Rhea 31727: styrene + FADH2 + O2 = (S)-styrene oxide + FAD + H2O + H(+)
- ModelSEED rxn23163 (styrene,FADH2:oxygen oxidoreductase; NSMOA; RXN-12764.c; SMO; StyA; styrene monooxygenase): O2 + FADH2 + Styrene = H2O + FAD + (S)-2-phenyloxirane
